Reaction: an aromatic L-alpha-amino acid + a carboxylate = an N-acyl-L-amino acid + H2O
Not balanced or not checked.
Compounds:
- an aromatic L-alpha-amino acid (MNXM152258; chebi:84824), C2H4NO2*, charge 0, SMILES [*][C@H]([NH3+])C(=O)[O-]
- a carboxylate (MNXM739611; chebi:29067), CO2*, charge -1, SMILES [*]C(=O)[O-]
- an N-acyl-L-amino acid (MNXM5839; chebi:59874), C3H2NO3*2, charge -1, SMILES [*]C(=O)N[C@@H]([*])C(=O)[O-]
- H2O (WATER; mnx:WATER), H2O, charge 0, SMILES [H]O[H]

The same reaction in each source database:
- Rhea: an N-acyl-aromatic L-alpha-amino acid + H2O = an aromatic L-alpha-amino acid + a carboxylate

Names: N-acyl-aromatic-L-amino acid amidohydrolase
EC numbers: 3.5.1.114 (N-acyl-aromatic-L-amino acid amidohydrolase)
Source identifiers: Rhea 54184
MetaNetX MNXR170230
